Biotin metabolism in Papiliotrema laurentii
Subsystem of papla-GEM, a genome-scale metabolic model of Papiliotrema laurentii. It holds 4 reactions and 4 genes.

1. acetyl-CoA carboxylase, reaction (r_0109), EC 6.3.4.14
   acetyl-CoA + ATP + bicarbonate => ADP + H+ + malonyl-CoA + phosphate  (cytoplasm)
   Genes: PAPLA_00589 and PAPLA_05972

2. adenosylmethionine-8-amino-7-oxononanoate transaminase (r_0146), EC 2.6.1.62
   8-amino-7-oxononanoate + S-adenosyl-L-methionine <=> 7,8-diaminononanoate + S-adenosyl-4-methylthio-2-oxobutanoate  (cytoplasm)
   Genes: PAPLA_04295

3. biotin synthase (r_0229), EC 2.8.1.6
   dethiobiotin + polysulphur <=> biotin + 2 H+  (cytoplasm)
   Genes: PAPLA_05690

4. biotin-[acetyl-CoA-carboxylase] ligase (r_0230), EC 6.3.4.-, 6.3.4.10, 6.3.4.11, 6.3.4.15, 6.3.4.9
   ATP + biotin + H+ => biotinyl-5'-AMP + diphosphate  (cytoplasm)
   Genes: PAPLA_00589